PIK3R3 (phosphoinositide-3-kinase, regulatory subunit 3 (gamma))
Signalling relations curated in SPIKE. Organism: Homo sapiens.

- Member of: PI3K subunits (family)
- Interacts with: ERBB3 [PMID 16273093]; ERBB2 [PMID 16273093]; PDGFRB (IP) [PMID 16189514]; DRAP1 (IP) [PMID 16189514, 16713569]; EGFR [PMID 16273093]; CD19 (Y2H) [PMID 17145710]; RB1 (IP) [PMID 16189514]